Firemaster 550
Danio rerio, Comparative Toxicogenomics Database, MeSH C000591741

Firemaster 550 results in decreased expression of mRNA:
- aqp4, cfd, cyp26a1, cyp2aa3, dhrs3a, dhrs3b, gngt1, hoxa5a, hoxb5a, hoxb5b, hoxb6a, hoxb6b, hoxb8b, hoxc1a, hoxc5a, igfbp1a, itm2bb, lgals3bp.1, rbp2b, rho, uroc1 (PMID 27957850)

Firemaster 550 results in increased expression of mRNA:
- acot9.2, ahrra, ccl27a, ctsl.1, ctss2.1, cyp1a, cyp1b1, cyp1c1, cyp1c2, exosc3, marveld2b, mrpl20, parn, rgs5b, rheb, rpl27a, spag1b, wbp11, wfikkn1 (PMID 27957850)
